# small nucleolar RNA SNORA13
KEGG ortholog K14930
Symbol: SNORA13, ACA13

Genes in model organisms:
  Homo sapiens (human): SNORA13
  Mus musculus (house mouse): Gm25636, Gm23639
  Rattus norvegicus (rat): 120098360
